# ZNF496
Organism: Homo sapiens
Identifier: Q96IT1
Protein name: Zinc finger protein 496

Regulation collected from pathway and interaction resources:
- Signalling regulators without a cited paper, each activates ZNF496: NEK4 [PhosphoNetworks, Wang]
- Binding partners, no direction known: ARR3 [HPRD, HuRI, InnateDB, IntAct, SPIKE; PMID 16189514, 25416956, 32814053]; NSD1 [HINT, HPRD, Lit-BM-17; PMID 15169884, 21972110]; PGBD1 [HINT, HuRI, IntAct; PMID 25910212, 32296183]; SCAND1 [HINT, HuRI, IntAct; PMID 31403225, 32296183]; SUMO2 [HINT, HuRI; PMID 19394292]; ZKSCAN4 [HINT, HuRI, IntAct; PMID 26871637, 25416956, 31515488, 32296183]; ZNF446 [HPRD, HuRI, IntAct, SPIKE; PMID 16189514, 25416956, 32296183, 17145710]; ZSCAN21 [HuRI, IntAct; PMID 25416956, 32296183]; ZSCAN22 [HuRI, IntAct; PMID 25416956, 31515488, 32296183]

Intercellular roles and location: intracellular